SNORD36C (Homo sapiens): relations recorded in Comparative Toxicogenomics Database

SNORD36C is affected by benzo[a]pyrene [PMID 27901495].